Reaction: Nefa-Blood-Pool-In [side 1] = Nefa-Blood-Pool-In [side 2]
Mass and charge balanced. Transport between compartments.

The same reaction in each source database:
- BiGG: Nefa-Blood-Pool-In [model boundary] = Nefa-Blood-Pool-In [extracellular]

Names: EX M02560

Source identifiers: BiGG EX_M02560_e
MetaNetX MNXR156624
